FBXL17 (F-box and leucine-rich repeat protein 17)
Signalling relations curated in SPIKE. Organism: Homo sapiens.

- Upstream: CREB1 activates (+) FBXL17 by transcription regulation. CREB1 TF target genes [Sherman 2010, PMID 20864035]
- Downstream: FBXL17 inhibits (-) CRY2 by ubiquitination [Kang 2010, PMID 20304803] [Busino 2007, PMID 17463251]